MNXR143028: Mannotetraose exchange

Reaction: beta-D-Man-(1->4)-beta-D-Man-(1->4)-beta-D-Man-(1->4)-D-Man (MNXM61143) [side 1] = beta-D-Man-(1->4)-beta-D-Man-(1->4)-beta-D-Man-(1->4)-D-Man (MNXM61143) [side 2]
Mass and charge balanced. Transport between compartments.

The same reaction in each source database:
- BiGG EX_manttr_e (Mannotetraose exchange): Mannotetraose [model boundary] = Mannotetraose [extracellular]
